Ankrah2021 - Genome scale metabolic model of Drosophila gut microbe Acetobacter pomorum (BioModels MODEL2002040003): UDP-N-Acetyl-D-Glucosamine Biosynthesis I
Organism: Acetobacter pomorum
4 reactions and 3 genes.

1. Glutamine-fructose-6-phosphate transaminase (GF6PTA), EC 2.6.1.16
   D-Fructose 6-phosphate + L-Glutamine <-> D-Glucosamine 6-phosphate + L-Glutamate  (cytoplasm)
   Genes: ApDm4_1663

2. Phosphoglucosamine mutase (PGAMT), EC 5.4.2.10
   D-Glucosamine 6-phosphate <-> D-Glucosamine1-phosphate  (cytoplasm)
   Genes: ApDm4_1962

3. Glucosamine-1-phosphate N-acetyltransferase (G1PACT), EC 2.3.1.157
   Acetyl-CoA + D-Glucosamine1-phosphate -> N-Acetyl-D-glucosamine 1-phosphate + CoA + H+  (cytoplasm)
   Genes: ApDm4_1664

4. UDP-N-acetylglucosamine diphosphorylase (UAGDP), EC 2.7.7.23, 2.7.7.27
   N-Acetyl-D-glucosamine 1-phosphate + H+ + UTP <-> Diphosphate + UDP-N-acetyl-D-glucosamine  (cytoplasm)
   Genes: ApDm4_1664